GMP biosynthesis in Rhodospirillum rubrum (strain ATCC 11170 / ATH 1.1.1 / DSM 467 / LMG 4362 / NCIMB 8255 / S1)

Class: Purine metabolism

Sub-pathway: GMP from XMP (L-Gln route)
Step 1 of 1: GMP synthase [glutamine-hydrolyzing], gene guaA (Rru_A0355), UniProt Q2RXI5, EC 6.3.5.2
  XMP + L-glutamine + ATP + H2O = GMP + L-glutamate + AMP + diphosphate + 2 H(+) [RHEA:11680]
  Evidence for the pathway: by sequence model
